RPS19A (SGD:S000005481)
Organism: Saccharomyces cerevisiae S288C
Type: Gene Ontology causal activity model

Annotated activities:
- RPS19A acts in ribosomal small subunit biogenesis [genetic interaction: PMID 16159874]
- RPS19A acts in ribosomal subunit export from nucleus [genetic interaction: PMID 16159874]
- RPS19A has structural constituent of ribosome [direct assay: PMID 6814480]
Other statements:
- RPS19A (part of cytosolic small ribosomal subunit) [direct assay: PMID 6814480]